Candidate Homo sapiens genes, from OCR of the figure and alias matching: SMURF2, SMAD6, TRAF6, TRAF4, SMAD7, GRB2, TF, SMURF1, CDC42, RHOA, RAC1, PAK2, STAT3

Caption: The TGF-β non-SMAD signaling pathways. (A) The ERK-MAP kinase pathway. First step for the activation of the TGF-β-induced ERK pathway is the phosphorylation of ShcA by the activated type I receptor. TGF-β-induced tyrosine phosphorylation of ShcA promotes formation of ShcA/Grb2/Sos complex and Ras activation. This leads to the sequential activation of Raf, MEK1/2 and finally ERK1/2. Activated ERK1/2 phosphorylate transcription factors (TF), thus contributing to TGF-β-induced transcriptional responses. Activated ERK1/2 can also phosphorylate SMADs at the linker region to regulate their activity. (B) The p38/JNK and NF-κB pathway (via TAK1). Upon ligand binding, TGF-β receptor complexes interact with TRAF6 promoting its autoubiquitylation. SMAD6 can inhibit TRAF6 ubiquitylation and activation by recruiting the deubiquitylating enzyme A20. TRAF6 activates TAK1 via Lys63-linked polyubiquitylation and activated TAK1 in turn activates through phosphorylation MAP kinase kinases (MKKs) MKK4, MKK3 and MKK6. MKKs activate their downstream kinases JNK and p38, which can then phosphorylate their target transcription factors (TF) in order to regulate transcription. SMAD7 enhances the activation of the p38 pathway as it acts as a scaffolding protein for TAK1, MKK3 and p38. Activated JNK and p38 phosphorylate also SMADs at the linker region, thus regulating SMAD-dependent transcriptional responses as well. Finally, TAK1 activates also IKK, which eventually leads to the activation of NF-κB signaling. (C) The PI3K/AKT/mTOR pathway. TGF-β promotes PI3K/AKT activation via direct interaction of the p85 subunit of PI3K (not shown) with TGF-β receptors. TGF-β-induced autoubiquitylation of TRAF6 results in recruitment and phosphorylation of AKT. TGF-β via PI3K, promotes also activation of mTORC2, which in turn can also phosphorylate and activate AKT promoting cell survival. Moreover, activated AKT prevents phosphorylation of SMAD3, thus attenuating SMAD3-dependent signaling. (D) TGF-β signaling by type I receptor intracellular domain signaling. The transmembrane metalloprotease TACE, promotes ectodomain cleavage of type I receptor, which is then followed by TRAF6-mediated ubiquitylation of the cytoplasmic domain of type I receptor and recruitment of presenilin-1 (PS1), part of the γ-secretase complex. PS1 proteolytically cleaves the ubiquitylated intracellular cytoplasmic domain of the receptor (TGFβRI ICD), which is released into the cytoplasm. Then, TGFβRI ICD translocates to the nucleus where it associates with other co-factors (not shown) and induces the expression of target genes. (E) MAP kinase pathway activation via TRAF4. The MAP kinase pathway can also be activated via TRAF4, another E3 ligase that upon ligand binding is recruited to the receptor complex, gets autoubiquitylated and then activates TAK1 via polyubiquitylation, eventually leading to activation of the p38 pathway. At the same time, TRAF4 targets SMURF2 for polyubiquitylation and subsequent degradation, thus contributing to the stability of TGF-β type I receptor. (F) The JAK-STAT pathway. STAT3 gets phosphorylated and activated by JAK (which interacts with the type I receptor) in response to TGF-β in order to regulate the expression of subset of TGF-β target genes. (G) The Rho-(like) GTPase pathway activation. TGF-β induces activation of RhoA GTPase (via both SMAD-independent and SMAD-dependent mechanisms), which eventually results in actin cytoskeleton reorganization and formation of stress fibers. Additionally, Par6, a regulator of cell polarity, once phosphorylated by TGF-β type II receptor, recruits Smurf1 E3 ligase that targets RhoA for degradation, eventually leading to tight junction dissociation. Upon TGF-β stimulation, Rho-like proteins Cdc42 and Rac1 are also activated and promote actin reorganization via activation of PAK2.
Paper: TGF-β Signaling. Kalliopi Tzavlaki, et al. Biomolecules. 2020 Mar;10(3):487. PMC7175140, F6
Pathway figure: TGFB non-SMAD signaling pathways
